Reaction: L-isoleucine-(+)-12-hydroxy-7-isojasmonate + 2 a reduced flavin + 2 O2 = 2 an oxidized flavin + (+)-7-epi-12-hydroxy-12-oxojasmonoyl-L-isoleucine + 3 H2O
Not balanced or not checked.
Compounds:
- L-isoleucine-(+)-12-hydroxy-7-isojasmonate (MNXM13561; chebi:136181), C18H28NO5, charge -1, SMILES CC[C@H](C)[C@H](NC(=O)C[C@H]1CCC(=O)[C@H]1C/C=C\CCO)C(=O)[O-]
- a reduced flavin (MNXM728238; chebi:62787), C12H11N4O2*, charge 0, SMILES [*]N1C2=CC(C)=C(C)C=C2NC2=C1NC(=O)NC2=O
- O2 (MNXM735438; chebi:15379), O2, charge 0, SMILES O=O
- an oxidized flavin (MNXM729100; chebi:60531), C12H8N4O2*, charge -1, SMILES [*]N1C2=CC(C)=C(C)C=C2N=C2C(=O)[N-]C(=O)N=C21
- (+)-7-epi-12-hydroxy-12-oxojasmonoyl-L-isoleucine (MNXM818387; metacycM:CPD-19812), C18H25NO6, charge -2, SMILES CC[C@H](C)[C@H](NC(=O)C[C@H]1CCC(=O)[C@H]1C/C=C\CC(=O)[O-])C(=O)[O-]
- H2O (WATER; mnx:WATER), H2O, charge 0, SMILES [H]O[H]

The same reaction in each source database:
- MetaCyc: (+)-7-epi-12-hydroxyjasmonoyl-L-isoleucine + 2 a reduced [NADPH-hemoprotein reductase] + 2 dioxygen => (+)-7-epi-12-hydroxy-12-oxojasmonoyl-L-isoleucine + 2 an oxidized [NADPH-hemoprotein reductase] + 3 H2O + H+

Names: 12-hydroxyjasmonoyl-L-amino acid 12-hydroxylase
EC numbers: 1.14.14.49 (12-hydroxyjasmonoyl-L-amino acid 12-hydroxylase)
Source identifiers: MetaCyc RXN-18487
MetaNetX MNXR163960
